Succinyl-CoA:3-ketoacid coenzyme A transferase 2, mitochondrial (gene OXCT2, UniProt Q9BYC2, HMDBP00714, locus 1p34); also called 3-oxoacid-CoA transferase 2A, SCOT-t, Testis-specific succinyl-CoA:3-oxoacid CoA-transferase, 3-oxoacid CoA-transferase 2A

Organism: Homo sapiens
Type: enzyme
EC: 2.8.3.5
Location: Mitochondrion
General function: Involved in CoA-transferase activity
Specific function: Key enzyme for ketone body catabolism. Transfers the CoA moiety from succinate to acetoacetate. Formation of the enzyme-CoA intermediate proceeds via an unstable anhydride species formed between the carboxylate groups of the enzyme and substrate (By similarity).
Domains: CoA_trans (PF01144)

Reactions
Succinyl-CoA+a 3-oxo acid = Succinic acid + a 3-oxoacyl-CoA (experimental data)
reaction R00410 (experimental data)

Pathways
Butanoate metabolism (map00650); succinyl-CoA degradation; Synthesis and degradation of ketone bodies (map00072); Valine, leucine and isoleucine degradation (map00280)

Associated metabolites
Acetoacetic acid; Succinic acid (PMID 17139284, 17016423); Succinyl-CoA; Acetoacetyl-CoA

Gene Ontology
Biological process: ketone body catabolic process
Cellular component: mitochondrion; microtubule-based flagellum
Component: mitochondrion; intracellular membrane-bounded organelle; membrane-bounded organelle; organelle
Function: catalytic activity; transferase activity; coa-transferase activity; transferase activity, transferring sulfur-containing groups
Molecular function: 3-oxoacid CoA-transferase activity
Process: metabolic process; catabolic process; cellular catabolic process; ketone body catabolic process

References
PMID 14702039, PMID 16710414, PMID 11756565